Organism: Homo sapiens
Source: CORUM
Cell line: HEK 293 cells
Purification: coimmunoprecipitation
Reference: PMID 18499658

Subunits (6):
- CHTF18 (chromosome transmission fidelity factor 18): Chromosome transmission fidelity protein 18 homolog
- DDX11 (DEAD/H-box helicase 11): ATP-dependent DNA helicase DDX11
- DSCC1 (DNA replication and sister chromatid cohesion 1): Sister chromatid cohesion protein DCC1
- ESCO1 (establishment of sister chromatid cohesion N-acetyltransferase 1): N-acetyltransferase ESCO1
- PCNA (proliferating cell nuclear antigen): Proliferating cell nuclear antigen
- WDHD1 (WD repeat and HMG-box DNA binding protein 1): WD repeat and HMG-box DNA-binding protein 1

Complex: DDX11-Ctf18-RFC complex
Functions: helicase activity; sister chromatid cohesion
